keto mycolate (1 cyclopropanated rings) (cpd15982) in ModelSEED biochemistry

formula C86H168O4, charge -1, mass 1264.0

BiGG mkmycolate

Formed in:
- 2 H2O + carboxy hexacosanoyl-CoA + cyclopropanated methyl hydroxy keto meroacid AMP (1 cyclopropane ring) <=> CoA + CO2 + AMP + 2 H+ + keto mycolate (1 cyclopropanated rings) (rxn10650)
Consumed in:
- keto mycolate (1 cyclopropanated rings) <=> mycolate compounds (all) (rxn10652)
- H+ + TRHL + keto mycolate (1 cyclopropanated rings) + mycolate (2 cyclopropanated rings) <=> 2 H2O + trehalose dimycolate (alpha mycolate+ketomycolate) (rxn10697)
- keto mycolate (1 cyclopropanated rings) + M_Polyprenyl_mannose <=> M_PPM_keto_mycolate__1_cyclopropanated_rings (rxn11362)